Organism: Homo sapiens
Source: DisGeNet, disease

Members (4):
1. EHHADH, GPX3, SLC2A2, SLC34A1

Category: Fanconi-Bickel Syndrome